Category: Secreted form]: Secreted
Organism: Homo sapiens
Source: UniProt location, location

Members (6):
1. EDA, EFNA1, PCDH12, TNFSF12, TNFSF15, ZPLD1